# FadR regulon

Organism: Psychromonas sp. CNPT3
Source: RegPrecise 3
Regulator type: Transcription factor
Regulation mode: repressor (activator)
Size: 1 genes in 1 operons
Method: comparative genomics reconstruction; positions are relative to the first gene's start codon

Regulated operons:
- fabB. Site: TGCTGATCAGACCAGTG at -170 (score 4.4). Genes: fabB (PCNPT3_07205): fatty oxidation complex, alpha subunit FadB.

Biological process: Fatty acid degradation
Effector: Palmitoyl-CoA; Oleoyl-CoA
Regulator family: GntR/Others
Regulator locus tag: PCNPT3_06948
Regulog: FadR - Psychromonadaceae/Aeromonadales
